# DtxR regulon

Organism: Corynebacterium jeikeium K411
Source: RegPrecise 3
Regulator type: Transcription factor
Regulation mode: repressor, activator
Size: 49 genes in 14 operons
Method: comparative genomics reconstruction; positions are relative to the first gene's start codon

Regulated operons:
- mbtH-cg1089-cg1088. Site: TTAGGTTATGCTAAGTTAA at -105 (score 5). Genes: mbtH (jk1783): Conserved short polypeptide; cg1089 (jk1782): Predicted multidrug export ABC trasporter, ATP-binding protein 1; cg1088 (jk1781): Predicted multidrug export ABC trasporter, ATP-binding protein 2.
- pvdA-pstX. Site: ATAGGTTAGCCTACCCTTT at -69 (score 5.1). Genes: pvdA (jk1780): L-ornithine 5-monooxygenase (EC 1.14.13.59); pstX (jk1779): Peptide synthetase.
- cauri_0788-cauri_0787-cauri_0786-cauri_0785-cauri_0784. Site: TTAGGTAAGCCTTACCTTT at -46 (score 5.5). Genes: cauri_0788 (jk0434): Predicted ABC transporter, substrate-binding protein; cauri_0787 (jk0435): Predicted ABC transporter, permease protein; cauri_0786 (jk0436): Predicted ABC transporter, ATP-binding protein 1; cauri_0785 (jk0437): Predicted ABC transporter, ATP-binding protein 2; cauri_0784 (jk0438): Predicted ABC transporter, ATP-binding protein 3.
- cuiA-cuiB-cuiC-cuiD. Site: GCAAGGTAGGTTTACCTTG at -53 (score 4). Genes: cuiA (jk1296): Predicted iron ABC transporter, substrate-binding protein; cuiB (jk1295): Predicted iron ABC transporter, permease protein 1; cuiC (jk1294): Predicted iron ABC transporter, permease protein 2; cuiD (jk1293): Predicted iron ABC transporter, ATP-binding protein.
- htaA-hmuT-hmuU-hmuV-htaC-hmuO. Sites: TAAGTCGAGCCTTACCTAA at -112 (score 4.7); TAAGGTAACACTATCCTAA at -92 (score 4.3). Genes: htaA (jk0315): Predicted membrane protein; hmuT (jk0316): Heme ABC transporter, substrate-binding protein; hmuU (jk0317): Heme ABC transporter, permease protein; hmuV (jk0318): Heme ABC transporter, ATP-binding protein; htaC (jk0319): Predicted membrane protein; hmuO (jk0320): Heme oxygenase (EC 1.14.99.3).
- fes. Site: TTAGCTTAGGTTTACCTAT at -49 (score 5.1). Genes: fes (jk1778): Enterochelin esterase.
- jk1815-fhuB-fhuC-fhuA. Site: CAAGTGAAGGCTTACCTTA at -44 (score 4.2). Genes: jk1815: Conserved hypothetical protein; fhuB (jk1816): Fe-siderophores ABC transporter, permease protein 2; fhuC (jk1817): Fe-siderophores ABC transporter, permease protein 1; fhuA (jk1818): Fe-siderophores ABC transporter, ATP-binding protein.
- sufR-sufB-sufD-sufC-sufS-sufU-sufT. Site: TTAGGCAGGGTTACCTTAG at -124 (score 4.2). Genes: sufR (jk0985): Iron-sulfur cluster biogenesis transcriptional regulator SufR, ArsR family; sufB (jk0984): Iron-sulfur cluster assembly protein SufB; sufD (jk0983): Iron-sulfur cluster assembly protein SufD; sufC (jk0982): Iron-sulfur cluster assembly ATPase protein SufC; sufS (jk0981): Cysteine desulfurase (EC 2.8.1.7), SufS subfamily; sufU (jk0980): Iron-sulfur cluster assembly scaffold protein; sufT (jk0979): Predicted Fe-S cluster assembly protein.
- cauri_0716. Site: TGATGGTAGCCTTACCTAA at -54 (score 5). Genes: cauri_0716 (jk1812): Ferrichrome ABC transporter, substrate-binding protein.
- feuS-feuB-feuC-feuA. Sites: TTAAGCAAGGCTTGACTAA at -86 (score 4.8); TAAGGTTCGGCTAACTGTA at -51 (score 4.5). Genes: feuS (jk1887): Petrobactin ABC transporter, substrate-binding protein; feuB (jk1886): Petrobactin ABC transporter, permease protein 1; feuC (jk1885): Petrobactin ABC transporter, permease protein 2; feuA (jk1884): Petrobactin ABC transporter, ATP-binding protein.
- fecS-fecB-fecC-fecA. Site: TCTGGTTAGCCTAACCTGT at -131 (score 4.6). Genes: fecS (jk1809): Predicted iron-siderophore ABC transporter, substrate-binding protein; fecB (jk1808): Predicted iron-siderophore ABC transporter, permease protein 1; fecC (jk1807): Predicted iron-siderophore ABC transporter, permease protein 2; fecA (jk1806): Predicted iron-siderophore ABC transporter, substrate-binding protein.
- irp6A-irp6B-irp6C. Site: GAAGGTGTGGCTAACCTAA at -47 (score 5.1). Genes: irp6A (jk1983): Ferrichrome ABC transporter, substrate-binding protein (TC 3.A.1.14.3); irp6B (jk1984): Ferrichrome ABC transporter, permease protein (TC 3.A.1.14.3); irp6C (jk1985): Ferrichrome ABC transporter, ATP-binding protein (TC 3.A.1.14.3).
- irp6A-irp6B-irp6C. Sites: TATAGTTAGCCTACCCTCG at -93 (score 4.1); ACTGGCAAGGCTAAGCTAA at -72 (score 4.4). Genes: irp6A (jk0561): Ferrichrome ABC transporter, substrate-binding protein (TC 3.A.1.14.3); irp6B (jk0560): Ferrichrome ABC transporter, permease protein (TC 3.A.1.14.3); irp6C (jk0559): Ferrichrome ABC transporter, ATP-binding protein (TC 3.A.1.14.3).
- fxbA-ceuA. Site: ATAGGTAAACCTAAGCTAA at -29 (score 5). Genes: fxbA (jk1777): Ferric exochelin biosynthesis protein; ceuA (jk1776): Fe-siderophore ABC transporter, substrate-binding protein.

Biological process: Iron homeostasis
Effector: Iron ion, (Fe2+)
Regulator family: DtxR
Regulator locus tag: jk1097
Regulog: DtxR - Corynebacteriaceae
